SynGO synapse annotation of Syngr3
Organism: Mus musculus
Type: Gene Ontology causal activity model
Rationale: In this study, Belizaire et al. performed subcellular fraction of mouse brain to investigate the localization of synaptogyrin 3. Immunoblot analysis of equivalent amounts of protein showed an enrichment of synaptogyrin 3 in the synaptic vesicle fraction (LP2, Fig. 2, lane 5). As a positive control, fractionation samples were also blotted for the synaptic vesicle proteins synaptogyrin 1 and synaptophysin. Both of these proteins were also enriched in the LP2 fraction. Also, the authors performed immunocytochemistry on cultured hippocampal neurons and investigate the co-localization of synaptogyrin 3 with SV2 protein as synaptic vesicle marker. A high degree of colocalization was observed between the two proteins (Fig. 4). Moreover, in the peripheral nervous system synaptogyrin 3 was enriched in neuromuscular junctions (Fig. 5) 5/2/2018 Pim - Based on the known transmembrane topology of the protein, the "integral component of ... membrane" term was chosen.. Experimental description: Mouse brain fractionation was performed as previously described (Huttner et al., 1983; Janz et al., 1998).
Gene products: Syngr3

Annotated activities:
1. activity of Syngr3 [cell fractionation, cell-based assay, immunodetection assay, microscopy, qualitative western immunoblotting: PMID 14755516]
   occurs in: synaptic vesicle (part of neuromuscular junction) [PMID 14755516]

2. activity of Syngr3 [cell fractionation, cell-based assay, immunodetection assay, microscopy, qualitative western immunoblotting: PMID 14755516]
   occurs in: synaptic vesicle (part of hippocampal formation) [PMID 14755516]